Automatic matches of the figure's words to Mus musculus gene names (unchecked): Akap5, us, Sh3

Caption: The figure illustrates bipartite binding of SAP97 simultaneously to the ß1-AR PBM (via its second PDZ) and to AKAP5 (via the I3 domain of SAP97). The figure indicates that PDE4D8 was bound to SAP97 as well. Activation of the ß1-AR signaling pathway in the membranes increases cyclic AMP, which activates PKA. Spatiotemporal activity of cyclic AMP is contained through its degradation by receptosomal PDE4D8. Activated PKA in turn, faithfully phosphorylates the ß1-AR on the serine at position 312 to imprint a recycling signal onto the ß1-AR prior to its sequestration.
Paper: Barcoding of GPCR Trafficking and Signaling Through the Various Trafficking Roadmaps by Compartmentalized Signaling Networks. Suleiman W. Bahouth, et al. Cell Signal. ;36:42-55. PMC5512170, F2
Pathway figure: Barcoding of GPCR Trafficking and Signaling Through the Various Trafficking Roadmaps by Compartmentalized Signaling Networks
